GHR (growth hormone receptor)
Signalling relations curated in SPIKE. Organism: Homo sapiens.

- Upstream: NF-Y inhibits (-) GHR by transcription regulation [Gowri 2003, PMID 12529387]
- Upstream: HNF4A regulates (effect not stated) GHR by transcription regulation [Goodyer 2008, PMID 17991764]
- Downstream: GHR activates (+) JAK2 by physical interaction [Murray 2007, PMID 17312100]
- Interacts with: NCK1 [PMID 17474147]; CRK [PMID 17474147]; NCOA6 (Y2H) [PMID 17145710]; CSH1 (Y2H) [PMID 17145710]; DUSP7 [PMID 12907755]; GH1 [PMID 9353194]; PTPN3 [PMID 12907755]; PTPN2 [PMID 12907755]; PTPN1 [PMID 12907755]; PTPN9 [PMID 12907755]; PTPRB [PMID 12907755]; PSAP [PMID 12907755]; PLCG1 [PMID 17474147]; PIK3R1 [PMID 17474147]